TRPC4 (transient receptor potential cation channel, subfamily C, member 4)
Signalling relations curated in SPIKE. Organism: Homo sapiens.

- Interacts with: MX1 (Y2H) [PMID 17145710]; ACTN2 (IP) [PMID 16713569]; ITPR2 (Y2H) [PMID 11163362]